# Sterol regulatory element-binding protein cleavage-activating protein (SCAP, UniProt Q12770)

Organism: Homo sapiens

## Function
Escort protein required for cholesterol as well as lipid homeostasis. Regulates export of the SCAP/SREBF complex from the ER upon low cholesterol. Formation of a ternary complex with INSIG at high sterol concentrations leads to masking of an ER-export signal in SCAP and retention of the complex in the ER. Low sterol concentrations trigger release of INSIG, a conformational change in the SSC domain of SCAP, unmasking of the ER export signal, recruitment into COPII-coated vesicles, transport to the Golgi complex, proteolytic cleavage of SREBF in the Golgi, release of the transcription factor fragment of SREBF from the membrane, its import into the nucleus and up-regulation of LDLR, INSIG1 and the mevalonate pathway

## Reactions it takes part in
SCAP/SREBF => Sterol regulatory element-binding protein 1 + Sterol regulatory element-binding protein cleavage-activating protein; catalysed by Membrane-bound transcription factor site-1 protease, Membrane-bound transcription factor site-2 protease